Organism: Pongo abelii (Sumatran orangutan) (Pongo pygmaeus abelii)

Sub-pathway: L-seryl-tRNA(Sec) from L-serine and tRNA(Sec)
Step 1 of 1: Serine--tRNA ligase, cytoplasmic, gene SARS1, UniProt Q5R9K9, EC 6.1.1.11
  tRNA(Ser) + L-serine + ATP = L-seryl-tRNA(Ser) + AMP + diphosphate + H(+) [RHEA:12292]
  tRNA(Sec) + L-serine + ATP = L-seryl-tRNA(Sec) + AMP + diphosphate + H(+) [RHEA:42580]
  Location: Cytoplasm. Nucleus
  Function: Catalyzes the attachment of serine to tRNA(Ser) in a two-step reaction: serine is first activated by ATP to form Ser-AMP and then transferred to the acceptor end of tRNA(Ser). Is probably also able to aminoacylate tRNA(Sec) with serine, to form the misacylated tRNA L-seryl-tRNA(Sec), which will be further converted into selenocysteinyl-tRNA(Sec). In the nucleus, binds to the VEGFA core promoter and prevents MYC binding and transcriptional activation by MYC. Recruits SIRT2 to the VEGFA promoter, promoting deacetylation of histone H4 at 'Lys-16' (H4K16). Thereby, inhibits the production of VEGFA and sprouting angiogenesis mediated by VEGFA.

Sub-pathway: selenocysteinyl-tRNA(Sec) from L-seryl-tRNA(Sec) (archaeal/eukaryal route)
Step 2 of 2: O-phosphoseryl-tRNA(Sec) selenium transferase, gene SEPSECS, UniProt Q5RAK7, EC 2.9.1.2
  O-phospho-L-seryl-tRNA(Sec) + selenophosphate + H2O = L-selenocysteinyl-tRNA(Sec) + 2 phosphate [RHEA:25041]
  Cofactors: pyridoxal 5'-phosphate
  Location: Cytoplasm
  Evidence for the pathway: by similarity

Pathway: selenocysteinyl-tRNA(Sec) biosynthesis (aminoacyl-trna biosynthesis) in Pongo abelii (Sumatran orangutan) (Pongo pygmaeus abelii).
